Activation of different death receptor signaling pathways depending on the culture conditions of hepatocytes
Recent advances in 2D and 3D in vitro systems using primary hepatocytes, alternative hepatocyte sources and non-parenchymal liver cells and their use in investigating mechanisms of hepatotoxicity, cell signaling and ADME. Patricio Godoy, et al. Arch Toxicol. 2013;87(8):1315-1530. PMC3753504, F39

Activation of different death receptor signaling pathways depending on the culture conditions of hepatocytes. In the mouse liver and when kept in suspension right after isolation, hepatocytes undergo apoptosis in response to FasL in a manner dependent on the BH3-only protein Bid and mitochondrial outer membrane permeabilization (cytochrome c release) (so-called type II signaling). However, when plated on a stiff collagen monolayer or embedded into a soft collagen sandwich, the FasL signaling pathway switches to a more direct manner that bypasses mitochondria and cleaves and activates effector caspase-3 directly by death receptor-bound caspase-8 (type I signaling). Interestingly, TNFa signaling does not switch in collagen-cultured hepatocytes, as sensitization of FasL-induced apoptosis by a pretreatment with TNFa remains Bid/mitochondria (type II)-dependent

Possible Homo sapiens genes, matched automatically to the figure's text: FADD, BAX, BID, DIABLO, HTRA2, XIAP
